Data on one enzyme class from the literature (BRENDA) (part 9 of 14)
Reaction: Pectin + n H2O = n methanol + pectate

Molecular weight:
- linear arrangement of disulfide bridges along the polypeptide chain with two consecutive disulfide bridges, disulfide bridges connect Cys98 with Cys125 and Cys166 with Cys200; Solanum lycopersicum [Markovic 1992]
- primary structure; Solanum lycopersicum [Markovic 1986]
- 100000 Da (isoenzyme I, gel filtration); Linum usitatissimum [Gaffe 1992]
- 110000 Da (gel filtration, neutral and basic isoform); Linum usitatissimum [Al-Qsous 2004]
- 110000 Da (isoenzyme II, gel filtration); Linum usitatissimum [Gaffe 1992]
- 13000 Da (bands of 37000, 27000, and 13000 Da are detected in crude PME extract, SDS-PAGE); Citrus sinensis [Lee 2008]
- 141300 Da (gel filtration); Aspergillus pseudoglaucus [Arotupin 2008]
- 158000 Da (SDS-PAGE); Nicotiana tabacum [Li 2002]
- 25100 Da (isozyme PME1, gel filtration); Malpighia glabra [de Assis 2007]
- 27000 Da; Daucus carota [Versteeg 1979]
- 27000 Da (bands of 37000, 27000, and 13000 Da are detected in crude PME extract, SDS-PAGE); Citrus sinensis [Lee 2008]
- 27500-27800 Da; Solanum lycopersicum [Versteeg 1979]
- 28000 Da; Malus sp. [Versteeg 1979]
- 28500 Da (isoenzyme PE II from seed hull, gel filtration); Phaseolus vulgaris [Laats 1997]
- 30000 Da (isoenzyme PE II from pod, gel filtration); Phaseolus vulgaris [Laats 1997]
- 32400 Da (1 * 32400, gel filtration); Citrus sinensis [Cameron 2003]
- 33000 Da (SDS-PAGE); Daucus carota [Markovic 2002, Johansson 2002]
- 33000 Da (x * 33000, SDS-PAGE); Datura inoxia, Datura stramonium, Datura metel [Dixit 2013]
- 33000 Da (x * 33000, SDS-PAGE, two different bands detected by SDS-PAGE); Capsicum annuum [Castro 2004]
- 33300 Da (x * 33300, mature enzyme, estimated from SDS-PAGE); Arabidopsis thaliana [Guenin 2011]
- 33500 Da (SDS-PAGE); Citrus sinensis [Cameron 2003]
- 33500 Da (two bands: 33500 Da and 43000 Da, SDS-PAGE); Fragaria x ananassa [Ly Nguyen 2002]
- 33600 Da (SDS-PAGE); Solanum lycopersicum [Fachin 2002]
- 33792 Da (x * 33792, calculation from nucleotide sequence); Aspergillus oryzae [Kitamoto 1999]
- 34000 Da (SDS-PAGE); Citrus sinensis [Savary 2002]
- 34000 Da (gel filtration); Aspergillus oryzae [Lim 1983]
- 34000 Da (x * 34000, SDS-PAGE); Linum usitatissimum, Solanum lycopersicum [Mareck 2012, Kant 2012]
- 34341 Da (x * 34341, isoform PME4, MALDI-TOF mass spectrometry); Citrus sinensis [Savary 2010]
- 34467 Da (x * 34467, isoform PME2, MALDI-TOF mass spectrometry); Citrus sinensis [Savary 2010]
- 34485 Da (x * 34485, isoform PME1, MALDI-TOF mass spectrometry); Citrus sinensis [Savary 2010]
- 35000 Da; Fusarium oxysporum, Aspergillus japonicus [Versteeg 1979]
- 35000 Da (SDS-PAGE); Arabidopsis thaliana [De-la-Pena 2008]
- 35000 Da (x * 35000, isoform PME2, SDS-PAGE); Citrus sinensis [Savary 2010]
- 35000-37000 Da (isoenzyme PE II, gel filtration); Phytophthora infestans [Foerster 1988, Foerster 1985]
- 35400 Da (calculated from amino acid sequence); Actinidia deliciosa [Ciardiello 2008]
- 35900 Da (x * 35900, isoenzyme A, SDS-PAGE); Solanum lycopersicum [Warrilow 1994]
- 36000 Da (bands of 37000, 27000, and 13000 Da are detected in crude PME extract, SDS-PAGE); Citrus sinensis [Lee 2008]
- 36200 Da (isoenzyme I and II, gel filtration); Citrus sinensis [Versteeg 1979]
- 36200 Da (x * 36200, isoform PME3, calculated from amino acid sequence); Phytophthora capsici [Li 2011]
- 36900 Da (x * 36900, isoform PME2, calculated from amino acid sequence); Phytophthora capsici [Li 2011]
- 37000 Da (SDS-PAGE); Arabidopsis thaliana [Dedeurwaerder 2009]
- 37000 Da (gel filtration); Citrus nobilis, Athelia rolfsii, Diospyros kaki [Versteeg 1979, Yoshihara 1977, Rillo 1992, Ciardiello 2004]
- 37000 Da (x * 37000, SDS-PAGE, two different bands detected by SDS-PAGE); Capsicum annuum [Castro 2004]
- 37214 Da (x * 40000, native enzyme, SDS-PAGE, x * 37214, native glycosylated enzyme, mass spectrometry); Kali turgidum [Barderas 2007]
- 37386 Da (x * 37386, isoform Ole e 11.0101, calculated from amino acid sequence); Olea europaea [Salamanca 2010]
- 37500 Da (x * 37500, SDS-PAGE); Aspergillus aculeatus [Vandevenne 2011]
- 37700 Da (x * 37700, isoform PME1, calculated from amino acid sequence); Phytophthora capsici [Li 2011]
- 37700 Da (x * 37700, isoform PME7, calculated from amino acid sequence); Phytophthora capsici [Li 2011]
- 37700 Da (x * 37700, isoform PME9, calculated from amino acid sequence); Phytophthora capsici [Li 2011]
- 37800 Da (x * 37800, isoform PME8, calculated from amino acid sequence); Phytophthora capsici [Li 2011]
- 37900 Da (x * 37900, isoform PME5, calculated from amino acid sequence); Phytophthora capsici [Li 2011]
- 38000 Da (SDS-PAGE); Ficus pumila var. awkeotsang [Ding 2002]
- 38000 Da (gel filtration, very basic isoform, i.e. luPME5); Linum usitatissimum [Al-Qsous 2004]
- 38000 Da (x * 38000, SDS-PAGE); Sitophilus oryzae [Shen 1999]
- 38000 Da (x * 38000, SDS-PAGE, protein from host); Ficus pumila var. awkeotsang [Peng 2005]
- 38100 Da (x * 38100, calculated from amino acid sequence); Penicillium oxalicum [Tu 2014]
- 38100 Da (x * 38100, isoform PME4, calculated from amino acid sequence); Phytophthora capsici [Li 2011]
- 38200 Da (x * 38200, isoform PME6, calculated from amino acid sequence); Phytophthora capsici [Li 2011]
- 39647 Da (x * 39647, recombinant enzyme, calculated from amino acid sequence); Olea europaea [Salamanca 2010]
- 40000 Da (1 * 40000, isoenzyme PE II, SDS-PAGE); Phytophthora infestans [Foerster 1988, Foerster 1985]
- 40000 Da (x * 40000, SDS-PAGE); Nicotiana tabacum, Aspergillus flavus [Bosch 2005, Jiang 2014]
- 40000 Da (x * 40000, native enzyme, SDS-PAGE, x * 37214, native glycosylated enzyme, mass spectrometry); Kali turgidum [Barderas 2007]
- 40000 Da (x * 40000, recombinant enzyme, SDS-PAGE); Olea europaea [Salamanca 2010]
- 400000 Da; Clostridium multifermentans [Versteeg 1979]
- 40100 Da (gel filtration); Citrus sinensis [Cameron 1996]
- 40300 Da (x * 40300, isoenzyme B, SDS-PAGE); Solanum lycopersicum [Warrilow 1994]
- 40800 Da (x * 40800, SDS-PAGE); Citrus sinensis [Cameron 2005]
- 41000 Da (SDS-PAGE); Aspergillus aculeatus [Plaza 2008]
- 41000 Da (x * 41000, SDS-PAGE); Aspergillus aculeatus [Duvetter 2005]
- 42000 Da (the three PME isoforms show the same molecular weight of 42000 Da, SDS-PAGE); Citrus bergamia [Laratta 2008]
- 43000 Da (two bands: 33500 Da and 43000 Da, SDS-PAGE); Fragaria x ananassa [Ly Nguyen 2002]
- 43000 Da (x * 43000, isoenzyme I, SDS-PAGE); Linum usitatissimum [Gaffe 1992]
- 43200 Da (x * 43200, isoenzyme C, SDS-PAGE); Solanum lycopersicum [Warrilow 1994]
- 44000 Da (isoenzyme PE I from seed hull, gel filtration); Phaseolus vulgaris [Laats 1997]
- 45000 Da (isoenzyme PE I, gel filtration); Phytophthora infestans [Foerster 1988, Foerster 1985]
- 45000 Da (x * 45000, SDS-PAGE); Aspergillus niger [Jiang 2013]
- 45000 Da (x * 45000, SDS-PAGE, recombinant protein); Ficus pumila var. awkeotsang [Peng 2005]
- 46000 Da (isoenzyme PE I from pod, gel filtration); Phaseolus vulgaris [Laats 1997]
- 46000 Da (isoform I, SDS-PAGE); Aspergillus japonicus [Semenova 2003]
- 47000 Da (isoform II, SDS-PAGE); Aspergillus japonicus [Semenova 2003]
- 47900 Da (x * 47900, one of two principal glycoisoforms, MALDI-TOF mass spectrometry); Citrus sinensis [Savary 2013]
- 50000 Da (gel filtration); Actinidia chinensis [Ciardiello 2004]
- 50000 Da (purified enzyme, SDS-PAGE); Actinidia deliciosa [Ciardiello 2008]
- 50000 Da (x * 50000, SDS-PAGE); Sphenophorus levis [Evangelista 2014]
- 5200 Da (isozyme PME2, gel filtration); Malpighia glabra [de Assis 2007]
- 53000 Da (gel filtration); Carica papaya [Lourenco 1984]
- 53000 Da (x * 53000, one of two principal glycoisoforms, MALDI-TOF mass spectrometry); Citrus sinensis [Savary 2013]
- 55000 Da (x * 55000, SDS-PAGE); Penicillium oxalicum [Tu 2014]
- 56000 Da (isoform luPME1: 2 * 56000, SDS-PAGE, isoform luPME3: 2 * 58000, SDS-PAGE); Linum usitatissimum [Al-Qsous 2004]
- 57000 Da (guava PME contains two isoforms, one with 57000 Da molecular mass, SDS-PAGE); Psidium guajava [Carvalho 2008]
- 58000 Da (isoform luPME1: 2 * 56000, SDS-PAGE, isoform luPME3: 2 * 58000, SDS-PAGE); Linum usitatissimum [Al-Qsous 2004]
- 60300 Da (x * 60300, calculated from the deduced amino acid sequence of the pre-pro-protein); Nicotiana tabacum [Bosch 2005]
- 65570 Da (x * 65570, calculated from amino acid sequence); Pisum sativum [Gomez 2013]
- 99000 Da (guava PME contains two isoforms, one with 99000 Da molecular mass, SDS-PAGE); Psidium guajava [Carvalho 2008]

pH optimum:
- acidic pH optimum; Aspergillus aculeatus [Duvetter 2006]
- 10; Psidium guajava [Carvalho 2008]
- 2.5-4.5; Athelia rolfsii [Versteeg 1979, Yoshihara 1977]
- 3.8; Aspergillus niger [Zhang 2018]
- 4-6 (compared to pH 7.5, homogalacturonans as substrates); Botrytis cinerea [L'Enfant 2015]
- 4.4; Solanum lycopersicum [Verlent 2007]
- 4.5; Aspergillus japonicus, Aspergillus aculeatus [Versteeg 1979, Semenova 2003, Videcoq 2011]
- 4.5 (pectin hydrolase II, at 50°C); Aureobasidium pullulans [Manachini 1988]
- 4.6 (enzyme immobilized on CNBr-Sepharose 4B or polyethylenen terephthalate); Aspergillus foetidus [Markovic 1985a]
- 4.7; Aspergillus niger [Jiang 2013]
- 4.8; Coniella diplodiella, Aspergillus flavus [Versteeg 1979, Jiang 2014]
- 4.8 (soluble enzyme); Aspergillus foetidus [Markovic 1985a]
- 5; Sclerotinia libertiana, Aspergillus oryzae, Dickeya chrysanthemi, Penicillium oxalicum [Versteeg 1979, Kitamoto 1999, Pitkänen 1992, Tu 2014]
- 5.3 (assay at); Citrus sinensis [Nguyen 2017]
- 5.5; Aspergillus oryzae, Vitis sp. [Ueda 1982, Versteeg 1979]
- 5.5 (pectin hydrolase I, at 50°C); Aureobasidium pullulans [Manachini 1988]
- 5.5-6; Olea europaea [Salamanca 2010]
- 5.5-6 (in the presence of 1.2% NaCl); Citrus sinensis [Savary 2010]
- 5.5-7 (neutral isoform); Linum usitatissimum [Al-Qsous 2004]
- 5.5-7.5 (activity increases with increasing pH up to 45°C); Solanum lycopersicum, Citrus sinensis [Lee 2003]
- 6; Naganishia albida, Musa acuminata, Linum usitatissimum [Finzenhagen 1984, Versteeg 1979, Gaffe 1992]
- 6 (compared to pH 4.0 and pH 7.5, Citrus pectins as substrates); Botrytis cinerea [L'Enfant 2015]
- 6 (native and recombinant protein); Ficus pumila var. awkeotsang [Peng 2005]
- 6 (presence of 1.2% NaCl); Citrus sinensis [Savary 2002]
- 6 (two pH optima); Actinidia chinensis [Ciardiello 2004]
- 6-7; Thanatephorus cucumeris, Sitophilus oryzae [Versteeg 1979, Shen 1999]
- 6-7.5; Ficus pumila var. awkeotsang [Ding 2002]
- 6-7.5 (compared to pH 4.0, homogalacturonans as substrates); Citrus sinensis, Arabidopsis thaliana [L'Enfant 2015]
- 6.1 (assay at); Populus tremula x Populus tremuloides [Siedlecka 2008]
- 6.5; Lasiodiplodia theobromae, Aspergillus pseudoglaucus, Solanum lycopersicum [Versteeg 1979, Arotupin 2008, Kant 2012]
- 6.5-7 (two pH optima); Diospyros kaki [Ciardiello 2004]
- 6.5-9 (isoenzyme PE I from pod); Phaseolus vulgaris [Laats 1997]
- 6.8 (assay at); Citrus sinensis, Aspergillus niger [Tran 2007, Kent 2016]
- 6.9-7; Fragaria x ananassa [Ly Nguyen 2002]
- 7; Fusarium oxysporum, Theobroma cacao, Phytophthora infestans, Musa acuminata, Arabidopsis thaliana, Carica papaya [Versteeg 1979, Ly-Nguyen 2004, De-la-Pena 2008, Kotnala 2018]
- 7 (assay at); Dickeya chrysanthemi, Solanum lycopersicum, Citrus sinensis [Fries 2007, Plaza 2007, Torres 2016]
- 7 (isoenzyme PE I); Phytophthora infestans [Foerster 1985]
- 7 (isoenzyme PE I or PE II); Phytophthora infestans [Foerster 1988]
- 7 (isozyme PME II, at 0.1 M NaCl isozyme PME III shows two maxima at pH 7.0 and 9.0); Citrus bergamia [Laratta 2008]
- 7 (recombinant enzyme); Sphenophorus levis [Habrylo 2018]
- 7-7.5; Acrocylindrium sp. [Kimura 1973]
- 7-8 (isoenzyme II); Phytophthora infestans [Foerster 1985]
- 7-9 (isoenzyme PE II from seed hull); Phaseolus vulgaris [Laats 1997]
- 7.2 (at atmospheric pressure and 55°C); Solanum lycopersicum [Van Den Broeck 2000]
- 7.3; Malus sp. [Versteeg 1979]
- 7.5; Citrus sinensis, Solanum lycopersicum, Acrocylindrium sp., Oculimacula yallundae, Dickeya chrysanthemi, Prunus armeniaca, Solanum betaceum [Koerner 1980, Versteeg 1979, Shevchik 1996, Spelbrink 2014, Uenal 2015, de los Santos 2020]
- 7.5 (assay at); Phaseolus vulgaris, Solanum lycopersicum, Capsicum frutescens, Daucus carota, Lactuca sativa, Arabidopsis thaliana [Anthon 2006, Arancibia 2006, Rico 2007, Senechal 2017]
- 7.5 (at 0.1-0.2 M NaCl); Citrus sinensis [Cameron 2003]
- 7.5 (at 22°C); Capsicum annuum [Castro 2004]
- 7.5 (compared to pH 4.0 and pH 6.0, very low activity at pH 4.0, Citrus pectins as substrates); Arabidopsis thaliana [L'Enfant 2015]
- 7.5 (compared to pH 6.0 and pH 4.0, low activity at pH 4.0, Citrus pectins as substrates); Citrus sinensis [L'Enfant 2015]
- 7.5 (isozyme PME I); Citrus bergamia [Laratta 2008]
- 7.5 (soluble and immobilized enzyme); Solanum lycopersicum [Markovic 1985a]
- 7.6; Trichoderma reesei [Markovic 1985b]
- 7.6 (isoenzyme I); Citrus sinensis [Versteeg 1979]
- 7.8; Daucus carota [Markovic 2002]
- 7.8 (assay at); Citrus sinensis, Citrus reticulata, Citrus reticulata × Citrus sinensis [Carbonell 2006]
- 7.9; Daucus carota [Versteeg 1979]
- 8; Carica papaya, Citrus natsudaidai, Solanum lycopersicum, Citrus sinensis, Hippophae rhamnoides subsp. rhamnoides, Hippophae rhamnoides subsp. mongolica, Arabidopsis thaliana [Lourenco 1984, Versteeg 1979, Manabe 1973, Fachin 2002, Do Amaral 2005, Harrison 2006, Savary 2013, Hongo 2012]
- 8 (immobilized enzyme); Prunus armeniaca [Karakus 2009]
- 8 (isoenzyme II); Citrus sinensis [Versteeg 1979]
- 8 (isoenzyme PME I and PME II); Carica papaya [Lim 1993]
- 8 (two pH optima); Diospyros kaki [Ciardiello 2004]
- 8-8.5; Solanum lycopersicum [Versteeg 1979]
- 8-8.5 (in phosphate buffer); Arabidopsis thaliana [Dedeurwaerder 2009]
- 8-8.5 (two pH optima); Actinidia chinensis [Ciardiello 2004]
- 8-9; Dickeya chrysanthemi, Fragaria x ananassa [Laurent 2000, Ly-Nguyen 2004]
- 8.3 (assay at); Malpighia glabra [de Assis 2007]
- 8.5; Aspergillus oryzae, Psidium guajava [Lim 1983, Ueda 1982, Leite 2005]
- 8.5 (basic isoform); Linum usitatissimum [Al-Qsous 2004]
- 8.5 (recombinant enzyme); Acetivibrio thermocellus [Rajulapati 2017]
- 8.5-9 (very basic isoform, i.e. luPME5); Linum usitatissimum [Al-Qsous 2004]
- 8.5-9.5 (at 50 mM NaCl); Citrus sinensis [Cameron 2003]
- 9; Clostridium multifermentans, Citrus nobilis, Daucus carota, Prunus armeniaca, Citrus sinensis, Datura inoxia, Datura stramonium, Datura metel [Versteeg 1979, Ly-Nguyen 2004, Ozler 2008, Karakus 2008, Videcoq 2011, Dixit 2013]
- 9 (absence of NaCl); Citrus sinensis [Savary 2002]
- 9 (around); Citrus nobilis [Rillo 1992]
- 9 (around pH 9 in glycine buffer); Arabidopsis thaliana [Dedeurwaerder 2009]
- 9 (free enzyme); Prunus armeniaca [Karakus 2009]
- 9 (isozyme PME III, at 0.35 M NaCl only one maximum is observed at pH 9.0); Citrus bergamia [Laratta 2008]

Enzyme: EC 3.1.1.11: pectinesterase.

References:
[Foerster 1988] Foerster, H. Pectinesterases from Phytophthora infestans (1988), Methods Enzymol., 161, 355-361.
[Markovic 1986] Markovic, O.; Jörnvall, H. Pectinesterase. The primary structure of the tomato enzyme (1986), Eur. J. Biochem., 158, 455-462.
[Manachini 1988] Manachini, P.L.; Parini, C.; Fortina, M.G. Pectic enzymes from Aureobasidium pullulans LV 10 (1988), Enzyme Microb. Technol., 10, 682-685.
[Markovic 1985a] Markovic, O.; Machova, E. Immobilization of pectin esterase from tomatoes and Aspergillus foetidus on various supports (1985), Collect. Czech. Chem. Commun., 50, 2021-2027.
[Markovic 1985b] Markovic, O.; Slezarik, A.; Labudova, I. Purification and characterization of pectinesterase and polygalacturonase from Trichoderma reesei (1985), FEMS Microbiol. Lett., 27, 267-271.
[Foerster 1985] Foerster, H.; Rasched, I. Purification and characterization of extracellular pectinesterases from Phytophtora infestans (1985), Plant Physiol., 77, 109-112.
[Finzenhagen 1984] Finzenhagen, U.; Emeis, C.C. Pectinesterase from yeast Cryptococcus albidus (1984), Eur. Congr. Biotechnol., 3, 397-401.
[Lourenco 1984] Lourenco, E.J.; Catutani, A.T. Purification and properties of pectinesterase from papaya (1984), J. Sci. Food Agric., 35, 1120-1127.
[Lim 1983] Lim, J.Y.; Fujio, Y.; Ueda, S. Purification and characterization of pectinesterase and pectin lyase from Aspergillus oryzae A-3 (1983), J. Appl. Biochem., 5, 91-98.
[Ueda 1982] Ueda, S.; Fujio, Y.; Lim, H.Y. Production and some properties of pectic enzymes from Aspergillus oryzae A-3 (1982), J. Appl. Biochem., 4, 524-532.
[Koerner 1980] Koerner, B.; Zimmermann, G.; Berk, Z. Orange pectinesterase: purification, properties, and effect on cloud stability (1980), J. Food Sci., 45, 1203-1206.
[Versteeg 1979] Versteeg, C. Pectinesterases from the orange fruit - their purification, general characteristics and juice cloud destabilizating properties (1979), Agric. Res. Rep. (Versl. Landbouwkd. Onderz.), 892, 1-109.
[Yoshihara 1977] Yoshihara, O.; Matsuo, T.; Kaji, A. Purification and properties of acid pectinesterase from Corticium rolfsii (1977), Agric. Biol. Chem., 41, 2335-2341.
[Manabe 1973] Manabe, M. Purification and properties of Citrus natsudaidai pectinesterase (1973), Agric. Biol. Chem., 37, 1487-1491.
[Kimura 1973] Kimura, H.; Uchino, F.; Mizushima, S. Purification and properties of pectinesterase from Acrocylindrium (1973), Agric. Biol. Chem., 37, 1209-1210.
[Gaffe 1992] Gaffe, J.; Morvan, C.; Jauneau, A.; Demarty, M. Partial purification of flax cell wall pectin methylesterase (1992), Phytochemistry, 31, 761-765.
[Warrilow 1994] Warrilow, A.G.S.; Turner, R.J.; Jones, M.G. A novel form of pectinesterase in tomato (1994), Phytochemistry, 35, 863-868.
[Shen 1999] Shen, Z.; Manning, G.; Reese, J.C.; Reeck, G.R. Pectin methylesterase from the rice weevil, Sitophilus oryzae (L.) (Coleoptera: curculionidae): purification and characterization (1999), Insect Biochem. Mol. Biol., 29, 209-214.
[Kitamoto 1999] Kitamoto, N.; Okada, H.; Yoshino, S.; Ohmiya, K.; Tsukagoshi, N. Pectin methylesterase gene (pmeA) from Aspergillus oryzae KBN616: its sequence analysis and overexpression, and characterization of the gene product (1999), Biosci. Biotechnol. Biochem., 63, 120-124.
[Laats 1997] Laats, M.M.; Grosdenis, F.; Recourt, K.; Voragen, A.G.J.; Wichers, H.J. Partial purfication and characterization of pectin methylesterase from green beans (Phaseolus vulgaris L.). (1997), J. Agric. Food Chem., 45, 572-577.
[Cameron 1996] Cameron, R.G.; Grohmann, K. Purification and characterization of a thermally tolerant pectin methylesterase from a commercial Valencia fresh frozen orange juice. (1996), J. Agric. Food Chem., 44, 458-462.
[Markovic 1992] Markovic, O.; Jörnvall, H. Disulfide bridges in tomato pectinesterase: variations from pectinesterases of other species; conservation of possible active site segments (1992), Protein Sci., 1, 1288-1292.
[Pitkänen 1992] Pitkänen, K.; Heikinheimo, R.; Pakkanen, R. Purification and characterization of Erwinia chrysanthemi B374 pectin methylesterase produced by Bacillus subtilis (1992), Enzyme Microb. Technol., 14, 832-836.
[Lim 1993] Lim, Y.M.; Chung, M.C.M. Isolation and characterization of pectin methylesterase from papaya (1993), Arch. Biochem. Biophys., 307, 15-20.
[Shevchik 1996] Shevchik, V.E.; Condemine, G.; Hugouvieux-Cotte-Pattat, N.; Robert-Baudouy, J. Characterization of pectin methylesterase B, an outer membrane lipoprotein of Erwinia chrysanthemi 3937 (1996), Mol. Microbiol., 19, 455-466.
[Rillo 1992] Rillo, L.; Castaldo, D.; Giovane, A.; Servillo, L.; Balestrieri, G.; Quagliuolo, L. Purification and properties of pectin methylesterase from mandarin orange fruit. (1992), J. Agric. Food Chem., 40, 591-593.
[Semenova 2003] Semenova, M.V.; Grishutin, S.G.; Gusakov, A.V.; Okunev, O.N.; Sinitsyn, A.P. Isolation and properties of pectinases from the fungus Aspergillus japonicus (2003), Biochemistry (Moscow), 68, 559-569.
[Ly Nguyen 2002] Ly Nguyen, B.; Van Loey, A.; Fachin, D.; Verlent, I.; Indrawati; Hendrickx, M.; Hendrickx, I.M. Purification, characterization, thermal, and high-pressure inactivation of pectin methylesterase from bananas (cv Cavendish) (2002), Biotechnol. Bioeng., 78, 683-691.
[Fachin 2002] Fachin, D.; Van Loey, A.M.; Nguyen, B.L.; Verlent, I.; Indrawati; Hendrickx, M.E. Comparative Study of the inactivation kinetics of pectin methylesterase in tomato juice and purified form (2002), Biotechnol. Prog., 18, 739-744.
[Laurent 2000] Laurent, F.; Kotoujansky, A.; Bertheau, Y. Overproduction in Escherichia coli of the pectin methylesterase A from Erwinia chrysanthemi 3937: one-step purification, biochemical characterization, and production of polyclonal antibodies (2000), Can. J. Microbiol., 46, 474-480.
[Markovic 2002] Markovic, O.; Cederlund, E.; Griffiths, W.J.; Lipka, T.; Jornvall, H. Characterization of carrot pectin methylesterase (2002), Cell. Mol. Life Sci., 59, 513-518.
[Johansson 2002] Johansson, K.; El-Ahmad, M.; Friemann, R.; Jornvall, H.; Markovic, O.; Eklund, H. Crystal structure of plant pectin methylesterase (2002), FEBS Lett., 514, 243-249.
[Van Den Broeck 2000] Van Den Broeck, I.; Ludikhuyze, L.R.; Van Loey, A.M.; Hendrickx, M.E. Effect of temperature and/or pressure on tomato pectinesterase activity (2000), J. Agric. Food Chem., 48, 551-558.
[Ding 2002] Ding, J.L.; Hsu, J.S.; Wang, M.M.; Tzen, J.T. Purification and glycosylation analysis of an acidic pectin methylesterase in jelly fig (Ficus awkeotsang) achenes (2002), J. Agric. Food Chem., 50, 2920-2925.
[Savary 2002] Savary, B.J.; Hotchkiss, A.T.; Cameron, R.G. Characterization of a salt-independent pectin methylesterase purified from valencia orange peel (2002), J. Agric. Food Chem., 50, 3553-3558.
[Cameron 2003] Cameron, R.G.; Savary, B.J.; Hotchkiss, A.T.; Fishman, M.L.; Chau, H.K.; Baker, R.A.; Grohmann, K. Separation and characterization of a salt-dependent pectin methylesterase from Citrus sinensis var. Valencia fruit tissue (2003), J. Agric. Food Chem., 51, 2070-2075.
[Lee 2003] Lee, C.W.; Wu, M.C.; Lee, B.H.; Jiang, C.M.; Chang, H.M. Changes in molecular weight of transacylated pectin catalyzed by tomato and citrus pectinesterases as determined by gel permeation chromatography (2003), J. Agric. Food Chem., 51, 5455-5461.
[Al-Qsous 2004] Al-Qsous, S.; Carpentier, E.; Klein-Eude, D.; Burel, C.; Mareck, A.; Dauchel, H.; Gomord, V.; Balange, A.P. Identification and isolation of a pectin methylesterase isoform that could be involved in flax cell wall stiffening (2004), Planta, 2004, 369-378.
[Li 2002] Li, Y.Q.; Mareck, A.; Faleri, C.; Moscatelli, A.; Liu, Q.; Cresti, M. Detection and localization of pectin methylesterase isoforms in pollen tubes of Nicotiana tabacum L (2002), Planta, 214, 734-740.
[Duvetter 2005] Duvetter, T.; Van Loey, A.; Smout, C.; Verlent, I.; Nguyen, B.L.; Hendrickx, M. Aspergillus aculeatus pectin methylesterase: study of the inactivation by temperature and pressure and the inhibition by pectin methylesterase inhibitor (2005), Enzyme Microb. Technol., 36, 385-390.
[Leite 2005] Leite, K.M.d.S.C.; Tadiotti, A.C.; Baldochi, D.; Oliveira, O.M.M.F. Partial purification, heat stability and kinetic characterization of the pectinmethylesterase from Brazilian guava, Paluma cultivars (2005), Food Chem., 94, 565-572.
[Castro 2004] Castro, S.M.; Van Loey, A.; Saraiva, J.A.; Smout, C.; Hendrickx, M. Activity and process stability of purified green pepper (Capsicum annuum) pectin methylesterase (2004), J. Agric. Food Chem., 52, 5724-5729.
[Ciardiello 2004] Ciardiello, M.A.; Tamburrini, M.; Tuppo, L.; Carratore, V.; Giovane, A.; Mattei, B.; Camardella, L. Pectin methylesterase from kiwi and kaki fruits: Purification, characterization, and role of pH in the enzyme regulation and interaction with the kiwi proteinaceous inhibitor (2004), J. Agric. Food Chem., 52, 7700-7703.
[Ly-Nguyen 2004] Ly-Nguyen, B.; Van Loey, A.M.; Smout, C.; Verlent, I.; Duvetter, T.; Hendrickx, M.E. Effect of intrinsic and extrinsic factors on the interaction of plant pectin methylesterase and its proteinaceous inhibitor from kiwi fruit (2004), J. Agric. Food Chem., 52, 8144-8150.
[Cameron 2005] Cameron, R.G.; Savary, B.J.; Hotchkiss, A.T.; Fishman, M.L. Isolation, characterization, and pectin-modifying properties of a thermally tolerant pectin methylesterase from Citrus sinensis var. Valencia (2005), J. Agric. Food Chem., 53, 2255-2260.
[Peng 2005] Peng, C.C.; Hsiao, E.S.; Ding, J.L.; Tzen, J.T. Functional expression in pichia pastoris of an acidic pectin methylesterase from jelly fig (Ficus awkeotsang) (2005), J. Agric. Food Chem., 53, 5612-5616.
[Anthon 2006] Anthon, G.E.; Barrett, D.M. Characterization of the temperature activation of pectin methylesterase in green beans and tomatoes (2006), J. Agric. Food Chem., 54, 204-211.
[Do Amaral 2005] Do Amaral, S.H.; De Assis, S.A.; Oliveira, O.M.M.D.F. Partial purification and characterization of pectin methylesterase from orange (Citrus sinensis) CV. Pera-Rio (2005), J. Food Biochem., 29, 367-380.
[Arancibia 2006] Arancibia, R.A.; Motsenbocker, C.E. Pectin methylesterase activity in vivo differs from activity in vitro and enhances polygalacturonase-mediated pectin degradation in tabasco pepper (2006), J. Plant Physiol., 163, 488-496.
[Bosch 2005] Bosch, M.; Cheung, A.Y.; Hepler, P.K. Pectin methylesterase, a regulator of pollen tube growth (2005), Plant Physiol., 138, 1334-1346.
[Rico 2007] Rico, D.; Martin-Diana, A.B.; Barry-Ryan, C.; Henehan, G.T.; Frias, J.M. Simultaneous modelling of the thermal degradation kinetics of pectin methylesterase in lettuce (Lactuca sativa L.) and carrot (Daucus carota L.) extracts: analysis of seasonal variation and tissue type (2007), Biosci. Biotechnol. Biochem., 71, 2383-2392.
[Barderas 2007] Barderas, R.; Garcia-Selles, J.; Salamanca, G.; Colas, C.; Barber, D.; Rodriguez, R.; Villalba, M. A pectin methylesterase as an allergenic marker for the sensitization to Russian thistle (Salsola kali) pollen (2007), Clin. Exp. Allergy, 37, 1111-1119.
[Fries 2007] Fries, M.; Ihrig, J.; Brocklehurst, K.; Shevchik, V.E.; Pickersgill, R.W. Molecular basis of the activity of the phytopathogen pectin methylesterase (2007), EMBO J., 26, 3879-3887.
[Verlent 2007] Verlent, I.; Hendrickx, M.; Verbeyst, L.; Van Loey, A. Effect of temperature and pressure on the combined action of purified tomato pectinmethylesterase and polygalacturonase in presence of pectin (2007), Enzyme Microb. Technol., 40, 1141-1146.
[Carbonell 2006] Carbonell, J.V.; Contreras, P.; Carbonell, L.; Navarro, J.L. Pectin methylesterase activity in juices from mandarins, oranges and hybrids (2006), Eur. Food Res. Technol., 222, 478.
[Duvetter 2006] Duvetter, T.; Fraeye, I.; Sila, D.N.; Verlent, I.; Smout, C.; Hendrickx, M.; Van Loey, A. Mode of de-esterification of alkaline and acidic pectin methyl esterases at different pH conditions (2006), J. Agric. Food Chem., 54, 7825-7831.
[Plaza 2007] Plaza, L.; Duvetter, T.; Monfort, S.; Clynen, E.; Schoofs, L.; Van Loey, A.M.; Hendrickx, M.E. Purification and thermal and high-pressure inactivation of pectinmethylesterase isoenzymes from tomatoes (Lycopersicon esculentum): a novel pressure labile isoenzyme (2007), J. Agric. Food Chem., 55, 9259-9265.
[Harrison 2006] Harrison, J.E.; Beveridge, T.H. Pectinesterase activity and proximate analyses of sea buckthorn juices (2006), J. Food Sci., 71, C23-C27.
[de Assis 2007] de Assis, S.A.; Martins, A.B.; Oliveira, O.M. Purification and characterization of pectin methylesterase from acerola (Malpighia glabra L.) (2007), J. Sci. Food Agric., 87, 1845-1849.
[Siedlecka 2008] Siedlecka, A.; Wiklund, S.; Peronne, M.A.; Micheli, F.; Lesniewska, J.; Sethson, I.; Edlund, U.; Richard, L.; Sundberg, B.; Mellerowicz, E.J. Pectin methyl esterase inhibits intrusive and symplastic cell growth in developing wood cells of Populus (2008), Plant Physiol., 146, 554-565.
[De-la-Pena 2008] De-la-Pena, C.; Badri, D.V.; Vivanco, J.M. Novel role for pectin methylesterase in Arabidopsis: A new function showing ribosome-inactivating protein (RIP) activity (2008), Biochim. Biophys. Acta, 1780, 773-783.
[Arotupin 2008] Arotupin, D.J.; Akinyosoye, F.A.; Onifade, A.K. Purification and characterization of pectin methylesterase from Aspergillus repens isolated from cultivated soil (2008), Afr. J. Biotechnol., 7, 1991-1998.
[Laratta 2008] Laratta, B.; De Masi, L.; Minasi, P.; Giovane, A. Pectin methylesterase in Citrus bergamia R.: purification, biochemical characterization and sequence of the exon related to the enzyme active site (2008), Food Chem., 110, 829-837.
[Plaza 2008] Plaza, L.; Duvetter, T.; Van der Plancken, I.; Meersman, F.; Van Loey, A.; Hendrickx, M. Influence of environmental conditions on thermal stability of recombinant Aspergillus aculeatus pectinmethylesterase (2008), Food Chem., 111, 912-920.
[Carvalho 2008] Carvalho, A.B.; de Assis, S.A.; Leite, K.M.; Bach, E.E.; Oliveira, O.M. Pectin methylesterase activity and ascorbic acid content from guava fruit, cv. Predilecta, in different phases of development (2008), Int. J. Food Sci. Nutr., 60, 255-265.
[Karakus 2009] Karakus, E.; Pekyardimci, S. Immobilization of apricot pectinesterase (Prunus armeniaca L.) on porous glass beads and its characterization (2009), J. Mol. Catal. B, 56, 13-19.
[Lee 2008] Lee, H.; Rivner, J.; Urbauer, J.L.; Garti, N.; Wicker, L. De-esterification pattern of Valencia orange pectinmethylesterases and characterization of modified pectins (2008), J. Sci. Food Agric., 88, 2102-2110.
[Dedeurwaerder 2009] Dedeurwaerder, S.; Menu-Bouaouiche, L.; Mareck, A.; Lerouge, P.; Guerineau, F. Activity of an atypical Arabidopsis thaliana pectin methylesterase (2009), Planta, 229, 311-321.
[Ozler 2008] Ozler, A.; Karakus, E.; Pekyardimci, S. Purification and biochemical characteristics of pectinesterase from Malatya apricot (Prunus armeniaca L.) (2008), Prep. Biochem. Biotechnol., 38, 358-375.
[Ciardiello 2008] Ciardiello, M.A.; DAvino, R.; Amoresano, A.; Tuppo, L.; Carpentieri, A.; Carratore, V.; Tamburrini, M.; Giovane, A.; Pucci, P.; Camardella, L. The peculiar structural features of kiwi fruit pectin methylesterase: amino acid sequence, oligosaccharides structure, and modeling of the interaction with its natural proteinaceous inhibitor (2008), Proteins Struct. Funct. Bioinform., 71, 195-206.
[Karakus 2008] Karakus, E.; Ozler, A.; Pekyardimci, S. Noncovalent immobilization of pectinesterase (Prunus armeniaca L.) onto bentonite (2008), Artif. Cells Blood Substit. Immobil. Biotechnol., 36, 535-550.
[Tran 2007] Tran, U.C.; Clarke, C.F. Endogenous synthesis of coenzyme Q in eukaryotes (2007), Mitochondrion, 7, 62-71.
[Videcoq 2011] Videcoq, P.; Garnier, C.; Robert, P.; Bonnin, E. Influence of calcium on pectin methylesterase behaviour in the presence of medium methylated pectins (2011), Carbohydr. Polym., 86, 1657-1664.
[Salamanca 2010] Salamanca, G.; Rodriguez, R.; Quiralte, J.; Moreno, C.; Pascual, C.Y.; Barber, D.; Villalba, M. Pectin methylesterases of pollen tissue, a major allergen in olive tree (2010), FEBS J., 277, 2729-2739.
[Savary 2010] Savary, B.; Vasu, P.; Nunez, A.; Cameron, R. Identification of thermolabile pectin methylesterases from sweet orange fruit by peptide mass fingerprinting (2010), J. Agric. Food Chem., 58, 12462-12468.
[Li 2011] Li, P.; Feng, B.; Wang, H.; Tooley, P.W.; Zhang, X. Isolation of nine Phytophthora capsici pectin methylesterase genes which are differentially expressed in various plant species (2011), J. Basic Microbiol., 51, 61-70.
[Guenin 2011] Guenin, S.; Mareck, A.; Rayon, C.; Lamour, R.; Assoumou Ndong, Y.; Domon, J.M.; Senechal, F.; Fournet, F.; Jamet, E.; Canut, H.; Percoco, G.; Mouille, G.; Rolland, A.; Rusterucci, C.; Guerineau, F.; Van Wuytswinkel, O.; Gillet, F.; Driouich, A.; Lerouge, P.; Gutierrez, L.; Pelloux, J. Identification of pectin methylesterase 3 as a basic pectin methylesterase isoform involved in adventitious rooting in Arabidopsis thaliana (2011), New Phytol., 192, 114-126.
[Evangelista 2014] Evangelista, D.E.; Schutzer de Godoy, A.; Fonseca Pereira de Paula, F.; Henrique-Silva, F.; Polikarpov, I. Expression, purification, crystallization and preliminary X-ray diffraction analysis of the pectin methylesterase from the sugar cane weevil Sphenophorus levis (2014), Acta Crystallogr. Sect. F, 70, 331-334.
[Spelbrink 2014] Spelbrink, R.E.; Giuseppin, M.L. Large-scale single step partial purification of potato pectin methylesterase that enables the use in major food applications (2014), Appl. Biochem. Biotechnol., 174, 1998-2006.
[Tu 2014] Tu, T.; Bai, Y.; Luo, H.; Ma, R.; Wang, Y.; Shi, P.; Yang, P.; Meng, K.; Yao, B. A novel bifunctional pectinase from Penicillium oxalicum SX6 with separate pectin methylesterase and polygalacturonase catalytic domains (2014), Appl. Microbiol. Biotechnol., 98, 5019-5028.
[Jiang 2014] Jiang, X.; Jia, Q.; Chen, L.; Chen, Q.; Yang, Q. Recombinant expression and inhibition mechanism analysis of pectin methylesterase from Aspergillus flavus (2014), FEMS Microbiol. Lett., 355, 12-19.
[Vandevenne 2011] Vandevenne, E.; Van Buggenhout, S.; Peeters, M.; Compernolle, G.; Declerck, P.; Hendrickx, M.; Van Loey, A.; Gils, A. Development of an immunological toolbox to detect endogenous and exogenous pectin methylesterase in plant-based food products (2011), Food Res. Int., 44, 931-939.
[Savary 2013] Savary, B.J.; Vasu, P.; Cameron, R.G.; McCollum, T.G.; Nunez, A. Structural characterization of the thermally tolerant pectin methylesterase purified from Citrus sinensis fruit and its gene sequence (2013), J. Agric. Food Chem., 61, 12711-12719.
[Jiang 2013] Jiang, X.; Chen, P.; Yin, M.; Yang, Q. Constitutive expression, purification and characterisation of pectin methylesterase from Aspergillus niger in Pichia pastoris for potential application in the fruit juice industry (2013), J. Sci. Food Agric., 93, 375-381.
[Hongo 2012] Hongo, S.; Sato, K.; Yokoyama, R.; Nishitani, K. Demethylesterification of the primary wall by pectin methylesterase35 provides mechanical support to the Arabidopsis stem (2012), Plant Cell, 24, 2624-2634.
[Gomez 2013] Gomez, M.D.; Renau-Morata, B.; Roque, E.; Polaina, J.; Beltran, J.P.; Canas, L.A. PsPMEP, a pollen-specific pectin methylesterase of pea (Pisum sativum L.) (2013), Plant Reprod., 26, 245-254.
[Mareck 2012] Mareck, A.; Lamour, R.; Schaumann, A.; Chan, P.; Driouich, A.; Pelloux, J.; Lerouge, P. Analysis of LuPME3, a pectin methylesterase from Linum usitatissimum, revealed a variability in PME proteolytic maturation (2012), Plant Signal. Behav., 7, 59-61.
[Dixit 2013] Dixit, S.; Upadhyay, S.K.; Singh, H.; Pandey, B.; Chandrashekar, K.; Verma, P.C. Pectin methylesterase of Datura species, purification, and characterization from Datura stramonium and its application (2013), Plant Signal. Behav., 8, e25681.
[Kant 2012] Kant, S.; Gupta, R. Purification of pectin methylesterase from Lycopersicon esculentum and its application (2012), Protein Pept. Lett., 19, 1205-1211.
[Torres 2016] Torres, E.F.; Gonzalez-M, G.; Klotz, B.; Rodrigo, D. Effects of high hydrostatic pressure and temperature increase on Escherichia coli spp. and pectin methyl esterase inactivation in orange juice (2016), Food Sci. Technol. Int., 22, 173-180 .
[Habrylo 2018] Habrylo, O.; Evangelista, D.E.; Castilho, P.V.; Pelloux, J.; Henrique-Silva, F. The pectinases from Sphenophorus levis Potential for biotechnological applications (2018), Int. J. Biol. Macromol., 112, 499-508 .
[L'Enfant 2015] L'Enfant, M.; Domon, J.M.; Rayon, C.; Desnos, T.; Ralet, M.C.; Bonnin, E.; Pelloux, J.; Pau-Roblot, C. Substrate specificity of plant and fungi pectin methylesterases identification of novel inhibitors of PMEs (2015), Int. J. Biol. Macromol., 81, 681-691 .
[Kent 2016] Kent, L.M.; Loo, T.S.; Melton, L.D.; Mercadante, D.; Williams, M.A.; Jameson, G.B. Structure and properties of a non-processive, salt-requiring, and acidophilic pectin methylesterase from Aspergillus niger provide insights into the key determinants of processivity control (2016), J. Biol. Chem., 291, 1289-1306 .
[Senechal 2017] Senechal, F.; Habrylo, O.; Hocq, L.; Domon, J.M.; Marcelo, P.; Lefebvre, V.; Pelloux, J.; Mercadante, D. Structural and dynamical characterization of the pH-dependence of the pectin methylesterase-pectin methylesterase inhibitor complex (2017), J. Biol. Chem., 292, 21538-21547 .
[Zhang 2018] Zhang, Z.; Dong, J.; Zhang, D.; Wang, J.; Qin, X.; Liu, B.; Xu, X.; Zhang, W.; Zhang, Y. Expression and characterization of a pectin methylesterase from Aspergillus niger ZJ5 and its application in fruit processing (2018), J. Biosci. Bioeng., 126, 690-696 .
[Kotnala 2018] Kotnala, B.; N, S.M.; Vasu, P. Purification and characterization of a salt-dependent pectin methylesterase from Carica papaya fruit mesocarp-exocarp tissue (2018), J. Food Sci., 83, 2062-2070 .
[Uenal 2015] Uenal, M.U.e.; Sener, A. Extraction and characterization of pectin methylesterase from Alyanak apricot (Prunus armeniaca L) (2015), J. Food Sci. Technol., 52, 1194-1199 .
[Nguyen 2017] Nguyen, H.P.; Jeong, H.Y.; Jeon, S.H.; Kim, D.; Lee, C. Rice pectin methylesterase inhibitor28 (OsPMEI28) encodes a functional PMEI and its overexpression results in a dwarf phenotype through increased pectin methylesterification levels (2017), J. Plant Physiol., 208, 17-25 .
[Rajulapati 2017] Rajulapati, V.; Goyal, A. Molecular cloning, expression and characterization of pectin methylesterase (CtPME) from Clostridium thermocellum (2017), Mol. Biotechnol., 59, 128-140 .
[de los Santos 2020] de los Santos, M.; Jacobi, S.; Miñarro, M.; Balsalobre, J.; Guillén, A.; Gorbe, M. Kinetic characterization, thermal and pH inactivation study of peroxidase and pectin methylesterase from tomato (Solanum betaceum) (2020), Food Sci. Technol., 40, 273-279 .